Relations of Homo sapiens PIGO in KEGG, through Pathway Commons
Pathway Commons derived these pairs by rule from the database's reactions. Any PMIDs belong to those reactions, and may not test the pair.

PIGO catalyses a step that follows the step catalysed by MBOAT1 [PMID 8463218, 10781593, 18195019, 18287005, 18458083, 18772128 and 2 more].